Pathway figure: Pilot Study on MicroRNA Profile in Tear Fluid to Predict Response to Anti-VEGF Treatments for Diabetic Macular Edema
Paper: A Pilot Study on MicroRNA Profile in Tear Fluid to Predict Response to Anti-VEGF Treatments for Diabetic Macular Edema. Hwei Wuen Chan, et al. J Clin Med. 2020 Sep;9(9):2920. PMC7564365, F6
Text mining of the figure suggests these Homo sapiens genes: RAI1, BAD, MT-CO2, ENG, SMAD2, SMAD3, SMAD1

Caption: KEGG Signaling Pathways involved in angiogenesis targeted by differentially expressed miRNAs: (a) VEGF signaling pathway components targeted by miRNAs upregulated in good responders; (b) TGF-beta signaling pathway components targeted by miRNAs upregulated in poor responders.
